atp2c1 (ZFIN:ZDB-GENE-060503-615)
GO-CAM causal activity model. Organism: Danio rerio.

Annotated activities:
- atp2c1 acts causally upstream of or within manganese ion homeostasis [mutant phenotype: PMID 28692648]
- atp2c1 acts causally upstream of or within manganese ion transport [mutant phenotype: PMID 28692648]